Organism: Homo sapiens
Source: OmniPath curated transcription factor targets

Targets, with the resources that list them (5):
- TSC22D3 (TSC22 domain family member 3): SIGNOR; PMID 26652733
- PPARGC1A (PPARG coactivator 1 alpha): KEGG
- PCK1 (phosphoenolpyruvate carboxykinase 1): KEGG, SIGNOR; PMID 26652733
- PPARGC1B (PPARG coactivator 1 beta): KEGG
- G6PC1 (glucose-6-phosphatase catalytic subunit 1): SIGNOR; PMID 26652733

Transcription factor: CRTC2 (CREB regulated transcription coactivator 2)
